citronellal
Culex quinquefasciatus, Comparative Toxicogenomics Database, MeSH C108217

Effects on cell and tissue processes:
- citronellal results in increased olfactory receptor activity, in Oocytes (PMID 24167245)
- [citronellal results in increased olfactory receptor activity] which results in increased response to odorant, in Oocytes (PMID 24167245)
